DMXAA modulates mTOR signaling pathway in A549 cells.Notes: A549 cells were treated with DMXAA 10 μM for 24 hours and the protein samples were subject to quantitative proteomic analysis
Proteomic response to 5,6-dimethylxanthenone 4-acetic acid (DMXAA, vadimezan) in human non-small cell lung cancer A549 cells determined by the stable-isotope labeling by amino acids in cell culture (SILAC) approach. Shu-Ting Pan, et al. Drug Des Devel Ther. 2015;9:937-968. PMC4338781, F4

DMXAA modulates mTOR signaling pathway in A549 cells.Notes: A549 cells were treated with DMXAA 10 μM for 24 hours and the protein samples were subject to quantitative proteomic analysis. Red indicates upregulation; green indicates downregulation; brown indicates predicted activation. The intensity of green and red molecule colors indicates the degree of downregulation and upregulation, respectively. The solid arrow indicates direct interaction and the dashed arrow indicates indirect interaction.Abbreviations: DMXAA, 5,6-dimethylxanthenone 4-acetic acid; mTOR, mammalian target of rapamycin; eIF, eukaryotic initiation factor; AKT, protein kinase B; PKC, protein kinase C; TSC, tuberous sclerosis complex; VEGF, vascular endothelial growth factor; HIF, hypoxia-inducible factor; DAG, diacylglycerol; ATG, autophagy-associated protein; PMA, phorbol myristate acetate; PIP2, phosphatidylinositol 4,5-bisphosphate; IRS1, insulin receptor substrate-1; RTK, receptor tyrosine kinase; LKB1, liver kinase B1; REDD1, protein regulated in development and DNA damage response 1; PI3K, phosphatidylinositide 3-kinase; 4EBP, eukaryotic translation initiation factor 4E binding protein 1; INSR, insulin receptor; AMPK, AMP-activated protein kinase.

Candidate Homo sapiens genes, from OCR of the figure and alias matching: INSR, IRS1, TSC1, TSC2, PC, RICTOR, EIF4E, ELF3, ULK1, ATG13, RPS6, EIF4B
